EC 6.3.2.18: gamma-glutamylhistamine synthase

Other names: gamma-GHA synthetase
Class: Ligases (EC 6.-.-.-) > Forming carbon-nitrogen bonds (EC 6.3.-.-) > Acid--amino-acid ligases (peptide synthases) (EC 6.3.2.-)
Reaction catalysed:
- histamine + L-glutamate + ATP = N(alpha)-gamma-L-glutamylhistamine + ADP + phosphate + H(+)
Rhea reactions: histamine + L-glutamate + ATP = N(alpha)-gamma-L-glutamylhistamine + ADP + phosphate + H(+) (RHEA:18881)
